Relations of Homo sapiens 6-amino-2-oxohexanoic acid zwitterion in HumanCyc, through Pathway Commons
The pairs below are inferred automatically from reactions and complexes. Any citations are for those, not for the pair itself.

6-amino-2-oxohexanoic acid zwitterion is used to produce 5-aminopentanoic acid zwitterion.
6-amino-2-oxohexanoic acid zwitterion reacts with hydrogen peroxide.